Cotadutide enhances hepatic insulin-stimulated signaling pathways in DIO mice
GLP-1R/GCGR dual agonism dissipates hepatic steatosis to restore insulin sensitivity and rescue pancreatic β-cell function in obese male mice. Rhianna C. Laker, et al. Nat Commun. 2025;16(NA). PMC12095689, F4

Schematic depicting proteomic and phosphoproteomics changes in the insulin signaling pathway based on the experimental design described in Fig. 3A including comparisons (detailed further in figure key) between the following groups: vehicle + PBS (VP), vehicle + insulin (VI), cotadutide + PBS (CP), and cotadutide + insulin (CI). Due to space limitations, selected phosphosites are shown. *Indicates data derived from immunoblot or separate proteomic studies as noted in text. The full list of phosphosites is detailed in Supplementary Data. Created in BioRender. Kajani, S. (2025) https://BioRender.com/t41v037 (A). Immunoblot of phosphorylated AKT at serine 473 from the groups described in Fig. 3A compared to total AKT (B). n = 4 mice per group. In (A, B), increased or decreased proteomic or phosphoproteomics changes based on p < 0.05 and abundance ratio <0.76 or >1.315, or p < 0.01 and abundance ratio <0.76 or >1.315, respectively. The in-built one-way ANOVA test in Proteome Discover (PD) was used to generate p values. Source data are provided as a Source Data file

Candidate Homo sapiens genes, from OCR of the figure and alias matching: INSR, GRB2, IRS1, IRS2, PTEN, PIK3C2A, PDK1, TSC1, TSC2, DEPTOR, MLST8, PPP1R3G, GYS2, PYGL, LARP1, RPS6, CP
